# PYL1 ABA receptor complex
Organism: Arabidopsis thaliana
Complex Portal accession: CPX-3561
Also called: PYL1 homodimer
Assembly: Homodimer

Abscisic acid (ABA) receptor that inhibits group-A protein phosphatases type 2C (PP2Cs), e.g. HAB1 (Q9CAJ0), in the presence of ABA. Leads to phosphorylation and activation of SnRK2 kinases which in turn activate transcription factors that are required for ABA-mediated responses such as stomatal closure, germination inhibition and adaption to environmental stress.

Properties: Binds (+)-ABA and (-)-ABA with a higher affinity for (+)-ABA. The homodimer dissociates upon ABA-mediated interaction with PP2Cs forming a non-functional, trimeric ABA-PYR1-PP2C complex: An open ligand-binding pocket in one PYR1 subunit is flanked by a gate that closes in response to ABA by way of conformational changes in two highly conserved b-loops that serve as a gate and latch. ABA-induced closure of the gate creates a surface that enables the receptor to dock into and competitively inhibit the PP2C active site. A conserved tryptophan in the PP2C inserts directly between the gate and latch, which functions to further lock the receptor in a closed conformation. PYR1 and PYL1-3 are homodimers while all other PYLs (4-13) appear to exist as monomers only.

Gene Ontology: protein phosphatase inhibitor complex (GO:0062049); protein phosphatase inhibitor activity (GO:0004864); abscisic acid binding (GO:0010427); protein phosphatase inhibitor activity (GO:0004864); abscisic acid-activated signaling pathway (GO:0009738)

Components:
- PYL1 (Abscisic acid receptor PYL1, UniProt Q8VZS8), 2 copies

Ligands: (+)-abscisic acid; (-)-abscisic acid
PDB structures: 3kay
Evidence: physical interaction evidence used in manual assertion (ECO:0000353); intact:EBI-15813779
References: PMID 20630864, PMID 21658606, PMID 20729862, PMID 29620349